MetaCyc pathway: salicylate glucosides biosynthesis I

3 reactions in ModelSEED biochemistry, ordered through shared intermediates.

1. rxn22026 | RXN-11658.c | SALC + UDP-GLUCOSE => UDP + H+ + 2-O-beta-glucopyranosylsalicylic acid | EC 2.4.1.-; dG'0 -19.1 +/- 0.4 kcal/mol (eQuilibrator)
2. rxn22061 | RXN-11704.c | 2-O-beta-glucopyranosylsalicylic acid => 2,5-dihydroxybenzoate 2-O-beta-D-glucoside | EC 1.14.-.-
3. rxn37086 | RXN-11658.c.metaexp.CPD-12575 | UDP-glucose + SALC => UDP + H+ + 2-O-beta-glucopyranosylsalicylic acid | EC 2.4.1.-; dG'0 -18.4 +/- 0.5 kcal/mol (eQuilibrator)

Classes: Salicylate Biosynthesis; Aromatic Compound Biosynthesis

Contains: salicylate glucosides biosynthesis IV